Data on one enzyme class from the literature (BRENDA)

Reaction and mechanism:
- (Z)-phenylacetaldehyde oxime = phenylacetonitrile + H2O (oxidation state of heme controls the coordination structure of a substrate-hem complex, which regulates enzyme activity); Bacillus sp. (in: Bacteria) [Kobayashi 2005]

Natural substrates and products:
- (Z)-phenylacetaldehyde oxime -> phenylacetonitrile + H2O; Bacillus sp. (in: Bacteria), Bacillus sp. (in: Bacteria) OxB-1 [Miki 2014]

Substrates and products:
- the enzyme is inactive with (hetero)aromatic aldoximes ((E)-pyridine-2-aldoxime, (E/Z)-pyridine-3-aldoxime, (E/Z)-pyridine-4-aldoxime, and (E/Z)-benzaldoxime); Bradyrhizobium sp. LTSPM299 [Raedisch 2018]
- (1E)-N-hydroxyethanimine -> acetonitrile + H2O (more than 99.9% conversion); Pseudomonas putida [Chen 2021]
- (1E)-N-hydroxyheptan-1-imine -> heptanenitrile + H2O (more than 99.9% conversion); Pseudomonas putida [Chen 2021]
- (1E)-N-hydroxyhexan-1-imine -> hexanenitrile + H2O (more than 99.9% conversion); Pseudomonas putida [Chen 2021]
- (E)-1-(2-chloro-6-fluorophenyl)-N-hydroxymethanimine -> 2-chloro-6-fluorobenzonitrile + H2O (42.7% conversion); Pseudomonas putida [Chen 2021]
- (E)-N-hydroxy-1-(pyridin-4-yl)methanimine -> pyridine-4-carbonitrile + H2O (12.3% conversion); Pseudomonas putida [Chen 2021]
- (E)-N-hydroxy-1-(thiophen-2-yl)methanimine -> thiophene-2-carbonitrile + H2O (99.5% conversion); Pseudomonas putida [Chen 2021]
- (E)-N-hydroxy-1-phenylmethanimine -> benzonitrile + H2O (more than 99.9% conversion); Pseudomonas putida [Chen 2021]
- (E/Z)-2-phenylpropionaldoxime -> (E/Z)-2-phenylpropiononitrile + H2O; Fusarium graminearum, Bradyrhizobium sp. LTSPM299 [Kato 2005a, Raedisch 2018]
- (E/Z)-2-phenylpropionaldoxime -> (E/Z)-2-phenylpropiononitrile + H2O (68.6% activity compared to Z-phenylacetaldoxime); Fusarium graminearum [Kato 2005b]
- (E/Z)-2-phenylpropionaldoxime -> 2-phenylpropiononitrile + H2O (17% of the activity with (E/Z)-phenylacetaldehyde oxime); Bradyrhizobium sp. LTSPM299 [Raedisch 2018]
- (E/Z)-3-phenylpropionaldoxime -> 3-phenylpropiononitrile + H2O; Bradyrhizobium sp. LTSPM299 [Raedisch 2018]
- (E/Z)-3-phenylpropionaldoxime -> 3-phenylpropiononitrile + H2O (131% of the activity with (E/Z)-phenylacetaldehyde oxime); Bradyrhizobium sp. LTSPM299 [Raedisch 2018]
- (E/Z)-4-phenylbutyraldoxime -> (E/Z)-4-phenylbutyronitrile + H2O; Fusarium graminearum [Kato 2005a]
- (E/Z)-4-phenylbutyraldoxime -> phenylbutyronitrile + H2O (6.8% of activity with (Z)-phenylacetaldehyde oxime); Bacillus sp. (in: Bacteria), Bacillus sp. (in: Bacteria) OxB-1 [Kato 2000]
- (E/Z)-4-phenylbutyraldoxime -> phenylbutyronitrile + H2O (79.2% activity compared to Z-phenylacetaldoxime); Fusarium graminearum [Kato 2005b]
- (E/Z)-butyraldoxime -> butyronitrile + H2O; Bradyrhizobium sp. LTSPM299 [Raedisch 2018]
- (E/Z)-cyclohexanecarboxaldehyde oxime -> ? + H2O (11.6% activity compared to Z-phenylacetaldoxime); Fusarium graminearum [Kato 2005b]
- (E/Z)-indole-3-acetaldoxime -> indole-3-acetonitrile + H2O; Bradyrhizobium sp. LTSPM299 [Raedisch 2018]
- (E/Z)-indole-3-acetaldoxime -> indole-3-acetonitrile + H2O (10% of the activity with (E/Z)-phenylacetaldehyde oxime); Bradyrhizobium sp. LTSPM299 [Raedisch 2018]
- (E/Z)-indoleacetaldoxime -> (E/Z)-indoleacetonitrile + H2O; Fusarium graminearum [Kato 2005a]
- (E/Z)-indoleacetaldoxime -> (E/Z)-indoleacetonitrile + H2O (125% activity compared to Z-phenylacetaldoxime); Fusarium graminearum [Kato 2005b]
- (E/Z)-indoleacetaldoxime -> indoleacetonitrile + H2O (18.1% of activity with (Z)-phenylacetaldehyde oxime); Bacillus sp. (in: Bacteria), Bacillus sp. (in: Bacteria) OxB-1 [Kato 2000]
- (E/Z)-isobutyraldoxime -> ? + H2O (5.97% activity compared to Z-phenylacetaldoxime); Fusarium graminearum [Kato 2005b]
- (E/Z)-isocapronaldoxime -> isocapronitrile + H2O (29.4% of activity with (Z)-phenylacetaldehyde oxime); Bacillus sp. (in: Bacteria) [Kato 2000]
- (E/Z)-isovaleraldoxime -> isovaleronitrile + H2O; Fusarium graminearum, Fusarium graminearum MAFF305135, Bradyrhizobium sp. LTSPM299 [Kato 2005a, Raedisch 2018]
- (E/Z)-isovaleraldoxime -> isovaleronitrile + H2O (14% of the activity with (E/Z)-phenylacetaldehyde oxime); Bradyrhizobium sp. LTSPM299 [Raedisch 2018]
- (E/Z)-isovaleraldoxime -> isovaleronitrile + H2O (20.2% of activity with (Z)-phenylacetaldehyde oxime); Bacillus sp. (in: Bacteria), Bacillus sp. (in: Bacteria) OxB-1 [Kato 2000]
- (E/Z)-isovaleraldoxime -> isovaleronitrile + H2O (92.7% activity compared to Z-phenylacetaldoxime); Fusarium graminearum, Fusarium graminearum MAFF305135 [Kato 2005b]
- (E/Z)-mandelaldoxime -> (E/Z)-mandelacetonitrile + H2O (16.1% activity compared to Z-phenylacetaldoxime); Fusarium graminearum [Kato 2005b]
- (E/Z)-mandelaldoxime -> (E/Z)-mandelonitrile + H2O; Fusarium graminearum [Kato 2005a]
- (E/Z)-n-butyraldoxime -> n-butyronitrile + H2O; Fusarium graminearum, Fusarium graminearum MAFF305135 [Kato 2005a]
- (E/Z)-n-butyraldoxime -> n-butyronitrile + H2O (107% activity compared to Z-phenylacetaldoxime); Fusarium graminearum, Fusarium graminearum MAFF305135 [Kato 2005b]
- (E/Z)-n-butyraldoxime -> n-butyronitrile + H2O (11% of activity with (Z)-phenylacetaldehyde oxime); Bacillus sp. (in: Bacteria), Bacillus sp. (in: Bacteria) OxB-1 [Kato 2000]
- (E/Z)-n-butyraldoxime -> n-butyronitrile + H2O (12% of the activity with (E/Z)-phenylacetaldehyde oxime); Bradyrhizobium sp. LTSPM299 [Raedisch 2018]
- (E/Z)-n-capronaldoxime -> n-capronitrile + H2O (57.1% of activity with (Z)-phenylacetaldehyde oxime); Bacillus sp. (in: Bacteria) [Kato 2000]
- (E/Z)-n-capronaldoxime -> n-caprononitrile + H2O; Fusarium graminearum, Fusarium graminearum MAFF305135 [Kato 2005a]
- (E/Z)-n-capronaldoxime -> n-caprononitrile + H2O (17.6% activity compared to Z-phenylacetaldoxime); Fusarium graminearum, Fusarium graminearum MAFF305135 [Kato 2005b]
- (E/Z)-n-valeraldoxime -> n-valeronitrile + H2O; Fusarium graminearum, Fusarium graminearum MAFF305135 [Kato 2005a]
- (E/Z)-n-valeraldoxime -> n-valeronitrile + H2O (341% activity compared to Z-phenylacetaldoxime); Fusarium graminearum, Fusarium graminearum MAFF305135 [Kato 2005b]
- (E/Z)-n-valeraldoxime -> n-valeronitrile + H2O (39.3% of activity with (Z)-phenylacetaldehyde oxime); Bacillus sp. (in: Bacteria), Bacillus sp. (in: Bacteria) OxB-1 [Kato 2000]
- (E/Z)-n-valeraldoxime -> n-valeronitrile + H2O (55% of the activity with (E/Z)-phenylacetaldehyde oxime); Bradyrhizobium sp. LTSPM299 [Raedisch 2018]
- (E/Z)-phenylacetaldehyde oxime -> phenylacetonitrile + H2O; Bradyrhizobium sp. LTSPM299 [Raedisch 2018]
- (E/Z)-phenylacetaldoxime -> phenylacetonitrile + H2O; Bradyrhizobium sp. LTSPM299 [Raedisch 2018]
- (E/Z)-propionaldoxime -> ? + H2O (10.6% activity compared to Z-phenylacetaldoxime); Fusarium graminearum [Kato 2005b]
- (E/Z)-propionaldoxime -> propionitrile + H2O; Bradyrhizobium sp. LTSPM299 [Raedisch 2018]
- (E/Z)-propionaldoxime -> propionitrile + H2O (5% of the activity with (E/Z)-phenylacetaldehyde oxime); Bradyrhizobium sp. LTSPM299 [Raedisch 2018]
- (E/Z)-propionaldoxime -> propionitrile + H2O (8.2% of activity with (Z)-phenylacetaldehyde oxime); Bacillus sp. (in: Bacteria) [Kato 2000]
- (E/Z)-valeraldoxime -> valeronitrile + H2O; Bradyrhizobium sp. LTSPM299 [Raedisch 2018]
- (Z)-1-(2-bromophenyl)-N-hydroxymethanimine -> 2-bromobenzonitrile + H2O (more than 99.9% conversion); Pseudomonas putida [Chen 2021]
- (Z)-3-phenylpropionaldoxime -> (Z)-3-phenylpropiononitrile + H2O (104% activity compared to Z-phenylacetaldoxime); Fusarium graminearum [Kato 2005b]
- (Z)-3-phenylpropionaldoxime -> 3-phenylpropionitrile + H2O (product: quantitative yield of product); Bacillus sp. (in: Bacteria), Bacillus sp. (in: Bacteria) OxB-1 [Xie 2001]
- (Z)-3-phenylpropionaldoxime -> phenylpropionitrile + H2O (63% of activity with (Z)-phenylacetaldehyde oxime); Bacillus sp. (in: Bacteria) [Kato 2000]
- (Z)-cinnamaldehyde oxime -> ? + H2O (17.9% activity compared to Z-phenylacetaldoxime); Fusarium graminearum [Kato 2005b]
- (Z)-N-hydroxy-1-(pyridin-2-yl)methanimine -> pyridine-2-carbonitrile + H2O (99.8% conversion); Pseudomonas putida [Chen 2021]
- (Z)-naphthoacetaldoxime -> naphthoacetonitrile + H2O (4.5% of activity with (Z)-phenylacetaldehyde oxime); Bacillus sp. (in: Bacteria) [Kato 2000]
- (Z)-p-chlorophenylacetaldoxime -> p-chlorophenylacetonitrile + H2O (7.3% of activity with (Z)-phenylacetaldehyde oxime); Bacillus sp. (in: Bacteria) [Kato 2000]
- (Z)-p-methoxyphenylacetaldoxime -> p-methoxyphenylacetonitrile + H2O (6.8% of activity with (Z)-phenylacetaldehyde oxime); Bacillus sp. (in: Bacteria) [Kato 2000]
- (Z)-phenylacetaldehyde oxime -> phenylacetonitrile + H2O; Bacillus sp. (in: Bacteria), Bacillus sp. (in: Bacteria) OxB-1, Fusarium graminearum, Fusarium graminearum MAFF305135, Bradyrhizobium sp. LTSPM299 [Kato 2000, Asano 1998, Kobayashi 2005, Kato 2005a, Kobayashi 2006, Raedisch 2018]
- (Z)-phenylacetaldoxime -> phenylacetonitrile + H2O; Bacillus sp. (in: Bacteria), Bacillus sp. (in: Bacteria) OxB-1 [Kobayashi 2006]
- (Z)-phenylacetaldoxime -> phenylacetonitrile + H2O (100% activity); Fusarium graminearum, Fusarium graminearum MAFF305135 [Kato 2005b]
- 2-[(E)-(hydroxyimino)methyl]phenol -> 2-hydroxybenzonitrile + H2O (19% conversion); Pseudomonas putida [Chen 2021]
- 3-pyridine aldoxime -> pyridine-3-carbonitrile + H2O (more than 99.9% conversion); Pseudomonas putida [Chen 2021]
- Z-3-phenylpropionaldoxime -> Z-3-phenylpropiononitrile + H2O; Fusarium graminearum [Kato 2005a]

Cofactors:
- FMN (absolute requirement); Bacillus sp. (in: Bacteria) [Kato 2000]
- FMN (necessarily required); Pseudomonas putida [Chen 2021]
- FMN (required); Bacillus sp. (in: Bacteria) [Asano 1998]
- heme (active state contains ferrous heme); Bacillus sp. (in: Bacteria) [Kobayashi 2005]
- heme (both the Fe(II) and Fe(III) hemes in OxdB bind the substrate, (Z)-phenylacetaldehyde oxime, using a different coordination mode. Ferrous OxdB is active, but ferric OxdB is not); Bacillus sp. (in: Bacteria) [Kobayashi 2005]
- heme (protoheme IX); Bacillus sp. (in: Bacteria) [Kato 2000]
- heme (the enzyme carries protoheme IX as the prosthetic group); Pseudomonas putida [Chen 2021]

Metals and ions:
- Fe2+ (activation); Bacillus sp. (in: Bacteria) [Kato 2000]
- Sn2+ (activation); Bacillus sp. (in: Bacteria) [Kato 2000]

Activators (+):
- up to 5fold enhancement of activity with FMN under anaerobic conditions; Bacillus sp. (in: Bacteria) [Kato 2000]
- Na2S2O4 (the addition of Na2S2O4 (5 mM) is essential for the activity of the enzyme); Bradyrhizobium sp. LTSPM299 [Raedisch 2018]
- Na2S2O4 (the enzyme activity is significantly improved with the addition of Na2S2O4 as a strong deducing reagent); Pseudomonas putida [Chen 2021]
- NaN3 (activation); Bacillus sp. (in: Bacteria) [Kato 2000]
- SO32- (activation); Bacillus sp. (in: Bacteria) [Kato 2000]
- sulfite (substitutes for FMN, to a low degree); Bacillus sp. (in: Bacteria) [Kato 2000]

KM:
- 0.03 mM for (Z)-phenylacetaldehyde oxime (pH.0, 30°C, aerobic conditions); Bacillus sp. (in: Bacteria) [Kato 2000]
- 0.031 mM for (Z)-phenylacetaldehyde oxime (pH.0, 30°C, anaerobic conditions); Bacillus sp. (in: Bacteria) [Kato 2000]
- 0.31 mM for (Z)-phenylacetaldehyde oxime (pH.0, 30°C, aerobic conditions, Na2SO3 substitutes for FMN); Bacillus sp. (in: Bacteria) [Kato 2000]
- 0.38 mM for (Z)-phenylacetaldoxime (H282G mutant in the presence of pyridine); Bacillus sp. (in: Bacteria) [Kobayashi 2006]
- 0.46 mM for (Z)-phenylacetaldoxime (H282G mutant in the presence of 4-chloropyridine); Bacillus sp. (in: Bacteria) [Kobayashi 2006]
- 0.47 mM for (Z)-phenylacetaldoxime (H282G mutant in the presence of 4-methylimidazole); Bacillus sp. (in: Bacteria) [Kobayashi 2006]
- 0.48 mM for (Z)-phenylacetaldoxime (H282G mutant in the presence of 4-acetylpyridine); Bacillus sp. (in: Bacteria) [Kobayashi 2006]
- 0.67 mM for (Z)-phenylacetaldoxime (H282G mutant in the presence of 4-methylpyridine); Bacillus sp. (in: Bacteria) [Kobayashi 2006]
- 0.7 mM for (Z)-phenylacetaldoxime (wild type); Bacillus sp. (in: Bacteria) [Kobayashi 2006]
- 0.76 mM for (Z)-phenylacetaldoxime (H282G mutant in the presence of imidazole); Bacillus sp. (in: Bacteria) [Kobayashi 2006]
- 0.78 mM for (Z)-phenylacetaldoxime (H282G mutant in the presence of 1-methylimidazole); Bacillus sp. (in: Bacteria) [Kobayashi 2006]
- 0.802 mM for (E/Z)-n-capronaldoxime; Fusarium graminearum [Kato 2005a]
- 0.802 mM for (E/Z)-n-capronaldoxime (at pH 7.0 and 25°C); Fusarium graminearum [Kato 2005b]
- 0.846 mM for (Z)-naphthoacetaldoxime (pH 7.0, 30°C); Bacillus sp. (in: Bacteria) [Kato 2000]
- 0.872 mM for (Z)-phenylacetaldehyde oxime (pH 7.0, 30°C); Bacillus sp. (in: Bacteria) [Kato 2000]
- 1.1 mM for (Z)-phenylacetaldoxime (H282G mutant in the presence of 2-methylimidazole); Bacillus sp. (in: Bacteria) [Kobayashi 2006]
- 1.24 mM for (Z)-p-chlorophenylacetaldoxime (pH 7.0, 30°C); Bacillus sp. (in: Bacteria) [Kato 2000]
- 1.36 mM for (Z)-3-phenylpropionaldoxime (pH 7.0, 30°C); Bacillus sp. (in: Bacteria) [Kato 2000]
- 1.46 mM for (E/Z)-indoleacetaldoxime; Fusarium graminearum [Kato 2005a]
- 1.46 mM for (E/Z)-indoleacetaldoxime (at pH 7.0 and 25°C); Fusarium graminearum [Kato 2005b]
- 1.64 mM for (Z)-phenylacetaldoxime (H282G mutant in the presence of 4-methoxypyridine); Bacillus sp. (in: Bacteria) [Kobayashi 2006]
- 1.7 mM for (E/Z)-mandelaldoxime; Fusarium graminearum [Kato 2005a]
- 1.7 mM for (E/Z)-mandelaldoxime (at pH 7.0 and 25°C); Fusarium graminearum [Kato 2005b]
- 1.79 mM for (E/Z)-4-phenylbutyraldoxime (at pH 7.0 and 25°C); Fusarium graminearum [Kato 2005b]
- 1.79 mM for 4-phenylbutanal oxime; Fusarium graminearum [Kato 2005a]
- 10.1 mM for (E/Z)-n-valeraldoxime; Fusarium graminearum [Kato 2005a]
- 10.1 mM for (E/Z)-n-valeraldoxime (at pH 7.0 and 25°C); Fusarium graminearum [Kato 2005b]
- 11.1 mM for (E/Z)-n-butyraldoxime (pH 7.0, 30°C); Bacillus sp. (in: Bacteria) [Kato 2000]
- 2.4 mM for (E/Z)-indoleacetaldoxime (pH 7.0, 30°C); Bacillus sp. (in: Bacteria) [Kato 2000]
- 2.42 mM for (E/Z)-n-valeraldoxime (pH 7.0, 30°C); Bacillus sp. (in: Bacteria) [Kato 2000]
- 2.52 mM for (Z)-phenylacetaldoxime (H282G mutant in the presence of 1-vinylimidazole); Bacillus sp. (in: Bacteria) [Kobayashi 2006]
- 2.66 mM for (E/Z)-isovaleraldoxime; Fusarium graminearum [Kato 2005a]
- 2.66 mM for (E/Z)-isovaleraldoxime (at pH 7.0 and 25°C); Fusarium graminearum [Kato 2005b]
- 2.76 mM for (Z)-3-phenylpropionaldoxime; Fusarium graminearum [Kato 2005a]
- 2.76 mM for (Z)-3-phenylpropionaldoxime (at pH 7.0 and 25°C); Fusarium graminearum [Kato 2005b]
- 2.87 mM for (E/Z)-n-butyraldoxime; Fusarium graminearum [Kato 2005a]
- 2.87 mM for (E/Z)-n-butyraldoxime (at pH 7.0 and 25°C); Fusarium graminearum [Kato 2005b]
- 2.98 mM for (E/Z)-isocapronaldoxime (pH 7.0, 30°C); Bacillus sp. (in: Bacteria) [Kato 2000]
- 3.08 mM for (Z)-p-methoxyphenylacetaldoxime (pH 7.0, 30°C); Bacillus sp. (in: Bacteria) [Kato 2000]
- 3.25 mM for 3-pyridine aldoxime (at pH 6.0 and 35°C); Pseudomonas putida [Chen 2021]
- 3.52 mM for (Z)-phenylacetaldehyde oxime; Fusarium graminearum [Kato 2005a]
- 3.52 mM for (Z)-phenylacetaldoxime (at pH 7.0 and 25°C); Fusarium graminearum [Kato 2005b]
- 3.58 mM for (E/Z)-isovaleraldoxime (pH 7.0, 30°C); Bacillus sp. (in: Bacteria) [Kato 2000]
- 3.71 mM for (E/Z)-2-phenylpropionaldoxime; Fusarium graminearum [Kato 2005a]
- 3.71 mM for (E/Z)-2-phenylpropionaldoxime (at pH 7.0 and 25°C); Fusarium graminearum [Kato 2005b]
- 4.32 mM for (E/Z)-propionaldoxime (pH 7.0, 30°C); Bacillus sp. (in: Bacteria) [Kato 2000]
- 5.24 mM for (E/Z)-4-phenylbutyraldoxime (pH 7.0, 30°C); Bacillus sp. (in: Bacteria) [Kato 2000]
- 6.12 mM for (E/Z)-n-capronaldoxime (pH 7.0, 30°C); Bacillus sp. (in: Bacteria) [Kato 2000]

kcat:
- 0.873 s-1 for 3-pyridine aldoxime (at pH 6.0 and 35°C); Pseudomonas putida [Chen 2021]

kcat/KM:
- 0.2683 mM-1 s-1 for 3-pyridine aldoxime (at pH 6.0 and 35°C); Pseudomonas putida [Chen 2021]

Specific activity:
- 24.8 µmol/min/mg (at pH 7.0 and 25°C); Fusarium graminearum [Kato 2005b]

Localisation:
- soluble; Bacillus sp. (in: Bacteria) [Kato 2000, Asano 1998]

Variants:
- the H282G mutant has no enzymatic activity, the enzymatic activity is rescued by imidazole or pyridine derivatives that act as exogenous proximal ligand; Bacillus sp. (in: Bacteria) [Kobayashi 2006]
- H282G (by site-directed mutagenesis); Bacillus sp. (in: Bacteria) [Kobayashi 2006]
- H306A (very low activity, substrate is bound to ferrous heme); Bacillus sp. (in: Bacteria) [Kobayashi 2005]

Subunits:
- x * 40000, SDS-PAGE; Pseudomonas putida [Chen 2021]
- x * 41600, calculated from amino acid sequence; Pseudomonas putida [Chen 2021]
- monomer; Fusarium graminearum [Kato 2005a]
- monomer (1 * 40000, His6-tagged enzyme, SDS-PAGE); Bradyrhizobium sp. LTSPM299 [Raedisch 2018]
- monomer (1 * 40000, SDS-PAGE); Bacillus sp. (in: Bacteria) [Kato 2000]
- monomer (1 * 40700, calculated from amino acid sequence); Bradyrhizobium sp. LTSPM299 [Raedisch 2018]
- monomer (1 * 40700, calculated from sequence, 1 * 40000, SDS-PAGE, His-tagged recombinant protein); Bradyrhizobium sp. LTSPM299 [Raedisch 2018]
- monomer (1 * 44070, calculated from amino acid sequence); Fusarium graminearum [Kato 2005b]

Molecular weight:
- 34100 Da (gel filtration); Fusarium graminearum [Kato 2005a]
- 34100 Da (native enzyme, gel filtration); Fusarium graminearum [Kato 2005b]
- 40000 Da (native PAGE); Bacillus sp. (in: Bacteria) [Kato 2000]
- 40700 Da (gel filtration); Bradyrhizobium sp. LTSPM299 [Raedisch 2018]

pH optimum:
- 5.5; Fusarium graminearum [Kato 2005b]
- 5.5 (activity with (Z)-phenylacetaldehyde oxime); Fusarium graminearum [Kato 2005a]
- 6; Pseudomonas putida [Chen 2021]
- 7; Bacillus sp. (in: Bacteria), Bradyrhizobium sp. LTSPM299 [Kato 2000, Raedisch 2018]
- 7-8; Bacillus sp. (in: Bacteria) [Kobayashi 2005]

pH range:
- 5-7.5; Bradyrhizobium sp. LTSPM299 [Raedisch 2018]
- 5-7.5 (the enzyme is active over a pH range from ca. 5.0 to 7.5); Bradyrhizobium sp. LTSPM299 [Raedisch 2018]
- 7-8; Bacillus sp. (in: Bacteria) [Kobayashi 2005]
- 7.8-8.3; Bacillus sp. (in: Bacteria) [Xie 2001]

Temperature optimum:
- 25 °C; Fusarium graminearum [Kato 2005a, Kato 2005b]
- 30 °C; Bacillus sp. (in: Bacteria) [Kato 2000, Xie 2001]
- 35 °C; Pseudomonas putida [Chen 2021]
- 40 °C; Bradyrhizobium sp. LTSPM299 [Raedisch 2018]

Temperature range:
- 30-40 °C (the enzymatic activity remains above 80% of the maximal activity between 30 and 40°C); Pseudomonas putida [Chen 2021]

pH stability:
- 10 (denaturation above); Bacillus sp. (in: Bacteria) [Kobayashi 2005]
- 4.5-8 (stable); Fusarium graminearum [Kato 2005a]
- 4.5-8 (the enzyme is stable at pH 4.5-8.0); Fusarium graminearum [Kato 2005b]
- 6 (denaturation below); Bacillus sp. (in: Bacteria) [Kobayashi 2005]
- 7-8; Bradyrhizobium sp. LTSPM299 [Raedisch 2018]
- 7-8 (the enzyme stability is the highest at pH ca. 7.0-8.0); Bradyrhizobium sp. LTSPM299 [Raedisch 2018]

Thermal stability:
- 20 °C (pH 7.0, stable below); Fusarium graminearum [Kato 2005a]
- 20 °C (the enzyme is stable below 20°C); Fusarium graminearum [Kato 2005b]
- 30 °C (stable up to); Bradyrhizobium sp. LTSPM299 [Raedisch 2018]
- 30 °C (the enzyme is unstable when exposed to temperatures exceeding 30°C); Bradyrhizobium sp. LTSPM299 [Raedisch 2018]
- 30-35 °C (the residual activity of recombinant enzyme maintains above 70% of the initial activity after 3 h at 30°C. When the enzyme is incubated at 35°C, about 20% of the initial activity is retained after 1 h. The half-lives of recombinant enzyme are calculated as 3.8 h and 46 min at 30 and 35°C h, respectively); Pseudomonas putida [Chen 2021]
- 45 °C (stable up to); Bacillus sp. (in: Bacteria) [Kato 2000]

Stability:
- the enzyme completely loses the catalytic activity in 0.1 M glycine-sodium hydroxide buffer (pH 8.4); Pseudomonas putida [Chen 2021]

Crystal structure:
- His6-tagged enzyme form; Fusarium graminearum [Kato 2005a]

Cloning:
- amino-terminal His6-tagged H282G OxdB expressed in Escherichia coli; Bacillus sp. (in: Bacteria) [Kobayashi 2006]
- expressed in Escherichia coli BL21(DE3) cells; Bradyrhizobium sp. LTSPM299, Pseudomonas putida [Raedisch 2018, Chen 2021]
- expressed in Escherichia coli C41 (DE3) cells; Bacillus sp. (in: Bacteria) [Miki 2014]
- expressed in Escherichia coli JM109 cells; Fusarium graminearum [Kato 2005b]
- expression in Escherichia coli; Bradyrhizobium sp. LTSPM299 [Raedisch 2018]
- overexpression in Escherichia coli; Fusarium graminearum [Kato 2005a]

Purification:
- by Co2+-charged metal-ion-chelating Talon column chromatography; Bacillus sp. (in: Bacteria) [Kobayashi 2006]
- Ni-NTA column chromatography; Pseudomonas putida [Chen 2021]
- partial; Bacillus sp. (in: Bacteria) [Asano 1998]
- recombinant protein; Bradyrhizobium sp. LTSPM299 [Raedisch 2018]

Application:
- synthesis (high yield synthesis of 3-phenylpropionitrile from unpurified (E/Z)-3-phenylpropionaldoxime, which is spontaneously formed from 3-phenlypropionaldehyde and hydroxylamine in a butyl acetate/water biphasic system, production of further nitriles from their corresponding aldoximes); Bacillus sp. (in: Bacteria) [Xie 2001]
- synthesis (production of enzyme by expression in Escherichia coli and Bacillus subtilis, at 37°C, yield of mainly inactive inclusion bodies, at 30°C, enzyme is largely soluble and active. Enhancement of production by increasing the volume of culture medium); Bacillus sp. (in: Bacteria) [Kato 2003]

Enzyme: EC 4.8.1.4: phenylacetaldoxime dehydratase.
KEGG pathways: Biosynthesis of secondary metabolites; Cyanoamino acid metabolism; Microbial metabolism in diverse environments; Tryptophan metabolism
MetaCyc pathways: aldoxime degradation; indole-3-acetate biosynthesis II; prunasin and amygdalin biosynthesis
BRENDA pathways: degradation of aromatic, nitrogen containing compounds
Protein:
- Bacillus sp. (in: Bacteria), Bacillus sp. (in: Bacteria) OxB-1, Pseudomonas putida [Kato 2000, Kobayashi 2005, Chen 2021]
- enzyme expressed in Escherichia coli; Bacillus sp. (in: Bacteria), Bacillus sp. (in: Bacteria) OxB-1 [Xie 2001]
- enzyme expression in Escherichia coli and Bacillus subtilis; Bacillus sp. (in: Bacteria), Bacillus sp. (in: Bacteria) OxB-1 [Kato 2003]
- induction by substrate; Bacillus sp. (in: Bacteria), Bacillus sp. (in: Bacteria) OxB-1 [Asano 1998]
- A0A0D7Q864; Bradyrhizobium sp. LTSPM299 [Raedisch 2018]
- oxd (P82604); Bacillus sp. (in: Bacteria), Bacillus sp. (in: Bacteria) OxB-1 [Kobayashi 2006, Miki 2014]
- oxd (Q2WG72); Fusarium graminearum, Fusarium graminearum MAFF305135 [Kato 2005b]
- oxd (Q2WG72) (MAFF305135); Fusarium graminearum, Fusarium graminearum MAFF305135 [Kato 2005a]
Names used:
- aldoxime dehydratase; Bacillus sp. (in: Bacteria) [Miki 2014]
- OXD; Bacillus sp. (in: Bacteria) [Miki 2014]
- OxdB; Bacillus sp. (in: Bacteria) [Kobayashi 2005]
- OxdBr1; Bradyrhizobium sp. LTSPM299 [Raedisch 2018]
- OxdF1; Pseudomonas putida [Chen 2021]
- OxdFG; Fusarium graminearum [Kato 2005a, Kato 2005b]
- phenylacetaldoxime dehydratase; Bacillus sp. (in: Bacteria), Fusarium graminearum [Kobayashi 2006, Kato 2005b]
- UP10_21065; Bradyrhizobium sp. LTSPM299 [Raedisch 2018]

References:
[Kato 2000] Kato, Y.; Nakamura, K.; Sakiyama, H.; Mayhew, S.G.; Asano, Y. Novel heme-containing lyase, phenylacetaldoxime dehydratase from Bacillus sp. strain OxB-1: purification, characterization, and molecular cloning of the gene (2000), Biochemistry, 39, 800-809.
[Xie 2001] Xie, S.X.; Kato, Y.; Asano, Y. High yield synthesis of nitriles by a new enzyme, phenylacetaldoxime dehydratase, from Bacillus sp. strain OxB-1 (2001), Biosci. Biotechnol. Biochem., 65, 2666-2672.
[Asano 1998] Asano, Y.; Kato, Y. Z-phenylacetaldoxime degradation by a novel aldoxime dehydratase from Bacillus sp. strain OxB-1 (1998), FEMS Microbiol. Lett., 158, 185-190.
[Kobayashi 2005] Kobayashi, K.; Yoshioka, S.; Kato, Y.; Asano, Y.; Aono, S. Regulation of aldoxime dehydratase activity by redox-dependent change in the coordination structure of the aldoxime-heme complex (2005), J. Biol. Chem., 280, 5486-5490.
[Kato 2003] Kato, Y.; Asano, Y. High-level expression of a novel FMN-dependent heme-containing lyase, phenylacetaldoxime dehydratase of Bacillus sp. strain OxB-1, in heterologous hosts (2003), Protein Expr. Purif., 28, 131-139.
[Kato 2005a] Kato, Y.; Asano, Y. Purification and characterization of aldoxime dehydratase of the head blight fungus, Fusarium graminearum (2005), Biosci. Biotechnol. Biochem., 69, 2254-2257.
[Kobayashi 2006] Kobayashi, K.; Kubo, M.; Yoshioka, S.; Kitagawa, T.; Kato, Y.; Asano, Y.; Aono, S. Systematic regulation of the enzymatic activity of phenylacetaldoxime dehydratase by exogenous ligands (2006), Chembiochem, 7, 2004-2009.
[Miki 2014] Miki, Y.; Asano, Y. Construction of the biosynthetic pathway for the cyanide-free production of phenylacetonitrile in Escherichia coli utilizing plant cytochrome P450 79A2 and bacterial aldoxime dehydratase (2014), Appl. Environ. Microbiol., 80, 6828-6836.
[Raedisch 2018] Raedisch, R.; Chmatal, M.; Rucka, L.; Novotny, P.; Petraskova, L.; Halada, P.; Kotik, M.; Patek, M.; Martinkova, L. Overproduction and characterization of the first enzyme of a new aldoxime dehydratase family in Bradyrhizobium sp. (2018), Int. J. Biol. Macromol., 115, 746-753 .
[Kato 2005b] Kato, Y.; Asano, Y. Purification and characterization of aldoxime dehydratase of the head blight fungus, Fusarium graminearum (2005), Biosci. Biotechnol. Biochem., 69, 2254-2257 .
[Chen 2021] Chen, Z.; Mao, F.; Zheng, H.; Xiao, Q.; Ding, Z.; Wang, A.; Pei, X. Cyanide-free synthesis of aromatic nitriles from aldoximes Discovery and application of a novel heme-containing aldoxime dehydratase (2021), Enzyme Microb. Technol., 150, 109883 .